Type: chemical
Organism: Homo sapiens

Targets:
1. [this chemical] down-regulates the activity of KCNN4 by chemical inhibition. PMID 9730970

Regulator: nitrendipine
Identifier: CHEBI:7582